Activation of the phototransduction cascade

Organism: Homo sapiens
Source: Reactome R-HSA-2485179; GO: G protein-coupled opsin signaling pathway (GO:0016056)

The photoreceptor cascade starts with light isomerization of 11-cis-retinal (11cRAL) of rhodopsin (RHO) to all-trans-retinal (atRAL), inducing a conformational change in RHO to the active, metarhodopsin II (MII) state. MII activates the G protein transducin (Gt) that in turn activates phosphodiesterase 6 (PDE6). Consequently, there is a fall in the intracellular concentration of cGMP that closes cGMP-dependent cation channels (CNG channels) and hyperpolarizes the rod. This has the effect of reducing or stopping glutamate release from synaptic vesicles thus signalling to the surrounding cells how many photons were absorbed (Burns & Pugh 2010, Korenbrot 2012, Pugh & Lamb 1993).
Evidence (PubMed): 8382952, 22658984, 20430952

Parent pathway: The phototransduction cascade

Steps in order:

Reaction 1: Rhodopsin activation
Inputs: Photon [extracellular region] + 11c-retinyl-RHO [photoreceptor disc membrane]
Outputs: at-retinyl-RHO [photoreceptor disc membrane]
The visual pigment rhodopsin consists of a seven transmembrane helix protein, opsin (RHO), to which an 11-cis-retinal (11cRAL) chromophore is bound as a protonated Schiff base (Hargrave et al. 1983, Nathans & Hogness 1984, Ovchinnikov et al. 1983). The covalent bond between opsin and its 11-cis-retinyl (11c-retinyl) ligand, which is unique among G protein coupled receptors, helps to confer extraordinary stability in darkness (Baylor et al. 1984). 11cRAL is an inverse agonist, that quenches the weak ability of opsin to activate transducin G protein (Gt). Upon photon absorption, the bound 11c-retinyl group isomerizes in a few hundred femtoseconds (Schoenlein et al. 1991) and with a high quantum efficiency of 0.7 (Dartnall 1968) to the bound all-trans-retinyl (at-retinyl) isomer. Then in the next few milliseconds, opsin undergoes a rearrangement in structure that renders it catalytically active (MII aka metarhodopsin II or R*) (Emeis et al. 1982). The isomerisation is a very fast photochemical process (femtoseconds) followed by slower events (Smith 2010).
Mutations in RHO can give rise to autosomal dominant or recessive forms of retinitis pigmentosa or autosomal dominant congenital stationary night blindness (https://sph.uth.edu/retnet/). Retinitis pigmentosa is a progressive form of blindness marked by an initial degeneration of rods, followed by the secondary loss of cones.
Where:
  11c-retinyl-RHO: with N6-(11-cis)-retinylidene-L-lysine at 296
  at-retinyl-RHO: with N6-retinylidene-L-lysine at 296
Evidence (PubMed): 6679757, 20192770, 5315589, 6512705, 6589631, 6342691, 6288450, 1925597
Follows, from another pathway: 11-cis-retinal binds to rhodopsin (in The canonical retinoid cycle in rods (twilight vision))
Next: step 2
Leads on, in another pathway, to: GRK1,4,7 phosphorylate MII to p-MII (in Inactivation, recovery and regulation of the phototransduction cascade)

Reaction 2: MII catalyses GDP/GTP exchange on Gt
Inputs: GTP [cytosol] + Gt-GDP [photoreceptor disc membrane]
Outputs: GDP [cytosol] + Gt-GTP [photoreceptor disc membrane]
Enzyme or catalyst: at-retinyl-RHO [photoreceptor disc membrane], guanyl-nucleotide exchange factor activity
Inhibitors (-): p-MII:SAG [photoreceptor disc membrane] | p-S334,338,343-at-retinyl-RHO [photoreceptor disc membrane]
In darkness, the G protein transducin (Gt) is attached to the disk membrane surface with a GDP bound to it and it is inactive. Gt is a heterotrimer of alpha1 (GNAT1) (van Dop et al. 1989, Fong 1992), beta1 (GNB1) (Codina et al. 1986) and gamma1 (GNGT1) (Tao et al. 1993) subunits. Photoactivated rhodopsin (MII or R*) catalyzes the exchange of GTP for GDP bound to Gt. Upon GTP/GDP exchange, Gt is released from MII and the Gt alpha with GTP bound (GNAT1 GTP) dissociates from Gt beta gamma subunits (GNB1:GNGT1). This mechanism was deciphered from bovine experiments (Pugh & Lamb 1993). MII proceeds to activate additional Gt molecules, making this reaction the first amplification step in the phototransduction cascade. A single activated rhodopsin molecule activates tens of Gt molecules. Although phosphorylation of activated rhodopsin (MII) by rhodopsin kinase (GRK1) reduces transducin activation (Khani et al. 1996), complete deactivation occurs only after arrestin (S-antigen or SAG, Yamaki et al. 1988) binds to and sterically caps MII.
Defects in GNAT1 cause the Nougaret type of autosomal dominant, congenital stationary night blindness (Dryja et al. 1996, CSNBAD3; MIM:610444) . Congenital stationary night blindness is a non progressive retinal disorder characterized by impaired night vision.
Where:
  Gt-GDP = complex of GNAT1-GDP, GNB1:GNGT1
  GNAT1-GDP = complex of N-ACYL-GNAT1, GDP
  N-ACYL-GNAT1 = any of N-(C12:0)-GNAT1, N-(C14:1)-GNAT1, N-(C14:2)-GNAT1, N-(C14:0)-GNAT1
  N-(C12:0)-GNAT1: with modified glycine residue at 2
  N-(C14:1)-GNAT1: with N-(cis-delta 5)-tetradecaenoylglycine at 2
  N-(C14:2)-GNAT1: with N-(cis,cis-delta 5,delta 8)-tetradecadienoylglycine at 2
  N-(C14:0)-GNAT1: with N-myristoylglycine at 2
  GNB1:GNGT1 = complex of GNB1, S-farn-GNGT1
  S-farn-GNGT1: with S-farnesyl-L-cysteine
  Gt-GTP = complex of GNB1:GNGT1, GNAT1-GTP
  GNAT1-GTP = complex of GTP, N-ACYL-GNAT1
  p-MII:SAG = complex of p-S334,338,343-at-retinyl-RHO, SAG
  p-S334,338,343-at-retinyl-RHO: with O-phospho-L-serine at 334, O-phospho-L-serine at 338, O-phospho-L-serine at 343, N6-3,4-didehydroretinylidene-L-lysine at 296
Evidence (PubMed): 8382952, 8500562, 2748346, 3095147, 1614872, 8812493, 3164688, 8673138
Follows, from another pathway: GNAT1-GDP binds to GNB1:GNGT1 (in Inactivation, recovery and regulation of the phototransduction cascade)
Next: step 3

Reaction 3: Gt-GTP dissociates to GNAT1-GTP and GNB1:GNGT1
Inputs: Gt-GTP
Outputs: GNB1:GNGT1 + GNAT1-GTP
Takes place in: photoreceptor disc membrane
Binding of transducin (Gt) to activated rhodopsin (MII) promotes the release of GDP from the Gt alpha subunit enabling a GTP (present in a higher concentration than GDP) to take its place. With GTP bound, Gt alpha (GNAT1-GTP) dissociates from the Gt beta:gamma subunits (GNB1:GNGT1) and from MII. MII is then available to bind and activate additional transducins. Transducin activation is the first amplifying step in visual transduction. Many findings came from bovine experiments (Pugh & Lamb 1993, Fung & Stryer 1980, Fung et al. 1981, Hofmann 1985).
Evidence (PubMed): 8382952, 6930647, 3933561, 6264430
Next: step 4

Reaction 4: GNAT1-GTP binds PDE6 and activates it
Inputs: Phosphodiesterase 6 + GNAT1-GTP
Outputs: GNAT1-GTP:PDE6
Takes place in: photoreceptor disc membrane
Inhibitors (-): GNAT1-GDP
The membrane associated cGMP phosphodiesterase 6 (PDE6) is a tetramer of two catalytic chains, alpha (PDE6A or PDEA) (Pittler et al. 1990) and beta (PDE6B or PDEB) (Weber et al. 1991), and two inhibitory gamma chains (PDE6G or PDEG) (Tuteja et al. 1990). Binding of an activated transducin alpha subunit (GNAT1-GTP) to PDE-gamma relaxes the inhibitory effect of the gamma subunit thereby activating the associated alpha or beta catalytic subunit. Because the binding of GNAT1-GTP to PDE-gamma is one to one, there is no amplification associated with this step. Active Gt alpha (GNAT-GTP) can be inactivated by a slow, intrinsic GTPase activity that hydrolyses GTP to GDP. Once GNAT1 has GDP bound, it no longer binds to the gamma subunit of PDE6 (PDE6-gamma) that then resumes inhibition of the catalytic subunit of PDE6. Some forms of autosomal recessive retinitis pigmentosa and congenital stationary night blindness are caused by mutations in PDE6 (https://sph.uth.edu/retnet/).
Where:
  Phosphodiesterase 6 = complex of 2 PDE6G, PDE6A(2-860), PDE6B(1-851)
  GNAT1-GTP:PDE6 = complex of Phosphodiesterase 6, GNAT1-GTP
Evidence (PubMed): 2155175, 1720239, 2161380
Next: step 5

Reaction 5: PDE6 hydrolyses cGMP to GMP
Inputs: cGMP + H2O
Outputs: GMP
Takes place in: cytosol
Enzyme or catalyst: GNAT1-GTP:PDE6 [photoreceptor disc membrane], 3',5'-cyclic-GMP phosphodiesterase activity (EC 3.1.4.35)
Phosphodiesterase 6 (PDE6, Pittler et al. 1990, Tuteja et al. 1990, Weber et al. 1991) undergoes brief, spontaneous activations every few minutes to sustain a low, basal rate of 3',5' cyclic GMP (cGMP) hydrolysis to 5’ GMP (Cobbs 1991, Dawis et al. 1988, Hodgkin & Nunn 1988, Rieke & Baylor 1996, Wensel & Stryer 1986). However, activated transducin (GNAT1-GTP) sustains PDE6 activation allowing it to hydrolyze cGMP at a rate limited only by diffusional access to substrate (Chader et al. 1974, Goridis & Virmaux 1974, Miki et al. 1973). This event represents another amplification step in the phototransduction cascade wherein activated PDE6 hydrolyzes thousands of cGMP molecules per second. The decline in intracellular cGMP levels results in the closure of cyclic nucleotide gated cation channels (CNG channels). Mutations in the PDE6 subunits can cause retinitis pigmentosa or congenital stationary night blindness (https://sph.uth.edu/retnet/).
Where:
  cGMP = 3',5'-cyclic GMP(1-)
  GMP = guanosine 5'-monophosphate(2-)
Evidence (PubMed): 2155175, 2473195, 8913594, 1720239, 2837463, 4366891, 4359491, 1722240, 2835761, 4361997, 2161380
Next: step 6

Reaction 6: cGMP dissociates from CNG channels
Inputs: cGMP:CNG channel [plasma membrane]
Outputs: CNG channel [plasma membrane] + cGMP [cytosol]
As cGMP is hydrolysed during the activation phase of phototransduction, its intracellular concentration decreases leading to the closure of CNG channel (the closed status is designated as CNG channel) (Dhallan et al. 1992, Chen et al. 1993). Channel closure reduces the inward flux of sodium and calcium (also known as the 'dark current') resulting in cell hyperpolarisation. Cooperative binding of cGMP to the CNG channel confers additional amplification to the phototransduction cascade (Pugh & Lamb 1993, Yau & Baylor 1989).
Where:
  cGMP:CNG channel = complex of CNG channel, cGMP
  CNG channel = complex of CNGB1, 3 CNGA1
Evidence (PubMed): 1379636, 7682292, 8382952, 2467600

Reaction 7: cGMP:CNG transports Na+ and Ca2+ into the rod outer segment
Inputs: Ca2+ [extracellular region] + Na+ [extracellular region]
Outputs: Ca2+ [cytosol] + Na+ [cytosol]
Enzyme or catalyst: cGMP:CNG channel [plasma membrane], intracellularly cyclic nucleotide-activated monoatomic cation channel activity
The cGMP-gated (CNG) channels are heterotetramers of three alpha subunits (CNGA1) and one beta subunit (CNGB1). Although the subunits bear structural similarities to voltage-gated potassium channels, the rod channel is only weakly voltage sensitive (Chen et al. 1993). Opening occurs with cGMP bound and rarely occurs in the absence of cGMP (hence the closed state is designated as CNG channel and the open status is designated as cGMP:CNG channel). In darkness, cGMP concentration is relatively high and cGMP-gated cation (CNG) channels are open to allow the influx of cations into the rod outer segment. The inward current is composed mainly of Na+ ions, with lesser contributions from Ca2+ ions and Mg2+ ions (Dhallan et al. 1992). The channel is outwardly rectifying so that over physiological membrane potentials, the inward current is proportional to the number of channels open and is nearly independent of voltage. Mutations in the CNG channel subunits can cause a recessive form of retinitis pigmentosa (https://sph.uth.edu/retnet/).
Evidence (PubMed): 12467592, 1379636, 7682292, 2422346, 16460277, 12467591, 2578616, 2457685, 12432397
Next: step 8

Reaction 8: SLC24A1 exchanges 4Na+ for Ca2+, K+
Inputs: Ca2+ [cytosol] + 4 Na+ [extracellular region] + K+ [cytosol]
Outputs: Ca2+ [extracellular region] + K+ [extracellular region] + 4 Na+ [cytosol]
Enzyme or catalyst: SLC24A1 [plasma membrane], calcium, potassium:sodium antiporter activity
Intracellular Ca2+ is extruded from the outer segment by a Na+/Ca2+, K+ exchanger (NCKX1 encoded by SLC24A1) (Tucker et al. 1998). Operation of the exchanger is electrogenic; 4 Na+ enter and 1 K+ exits for every Ca2+ removed for a net movement of 1 positive charge inward per duty cycle. In bright light, when all of the CNG channels are closed, the exchanger continues to remove Ca2+, reducing intracellular Ca2+ by an order of magnitude. Mutations in SLC24A1 can give rise to recessive congenital stationary night blindness (Riazuddin et al. 2010).
Evidence (PubMed): 20850105, 9478004

Members (11): CNGA1, CNGB1, GNAT1, GNB1, GNGT1, PDE6A, PDE6B, PDE6G, RHO, SAG, SLC24A1